# Glycolysis

Organism: Bacteria and Archaea
Source: COG database 2024

Orthologous groups:
- GapA: Glyceraldehyde-3-phosphate dehydrogenase/erythrose-4-phosphate dehydrogenase (COG0057; category carbohydrate transport and metabolism; PDB 3ZDF)
- Pgk: 3-phosphoglycerate kinase (COG0126; category carbohydrate transport and metabolism; PDB 13PK)
- Eno: Enolase (COG0148; category carbohydrate transport and metabolism; PDB 1E9I)
- TpiA: Triosephosphate isomerase (COG0149; category carbohydrate transport and metabolism; PDB 1HG3)
- Pgi: Glucose-6-phosphate isomerase (COG0166; category carbohydrate transport and metabolism; PDB 1B0Z)
- Fba: Fructose/tagatose bisphosphate aldolase (COG0191; category carbohydrate transport and metabolism; PDB 1B57)
- PfkA: 6-phosphofructokinase (COG0205; category carbohydrate transport and metabolism; PDB 1KZH)
- PykF: Pyruvate kinase (COG0469; category carbohydrate transport and metabolism; PDB 6QXL)
- RbsK: Sugar or nucleoside kinase, ribokinase family (COG0524; category carbohydrate transport and metabolism; PDB 2QCV)
- GpmA: Phosphoglycerate mutase (BPG-dependent) (COG0588; category carbohydrate transport and metabolism; PDB 1E58)
- GpmI: Phosphoglycerate mutase (BPG-independent), AlkP superfamily (COG0696; category carbohydrate transport and metabolism; PDB 1EJJ)
- Glk: Glucokinase (COG0837; category carbohydrate transport and metabolism; PDB 1Q18)
- FbaB: Fructose-bisphosphate aldolase class Ia, DhnA family (COG1830; category carbohydrate transport and metabolism; PDB 1OJX)
- OxdD: Oxalate decarboxylase/archaeal phosphoglucose isomerase, cupin superfamily (COG2140; category carbohydrate transport and metabolism; PDB 2VQA)
- Fba1: Fructose-bisphosphate aldolase class 1 (COG3588; category carbohydrate transport and metabolism; PMID 8226699, 12668779; PDB 2IQT)
- ApgM: 2,3-bisphosphoglycerate-independent phosphoglycerate mutase, archaeal type (COG3635; category carbohydrate transport and metabolism; PMID 17576516; PDB 3KD8)
- Pfk2: ADP-dependent glucokinase/phosphofructokinase (COG4809; category carbohydrate transport and metabolism; PMID 12802482; PDB 1GC5)
- Hxk: Hexokinase (COG5026; category carbohydrate transport and metabolism; PDB 1BDG)
